dibenzofuran
Danio rerio, Comparative Toxicogenomics Database, MeSH C023614

Dibenzofuran results in increased expression of protein:
- cyp1a (PMID 29094189)

Interactions in context:
- dibenzofuran binds to and results in increased activity of AHR1A protein (PMID 28186253)
- dibenzofuran binds to and results in increased activity of AHR1B protein (PMID 28186253)
- dibenzofuran binds to and results in increased activity of AHR2 protein (PMID 28186253)

Effects on cell and tissue processes:
- dibenzofuran affects regulation of embryonic development, in Embryo, Nonmammalian (PMID 28186253)
